2,4-dichlorophenol
Homo sapiens, Comparative Toxicogenomics Database, MeSH C004762

2,4-dichlorophenol results in decreased activity of protein:
- SULT1A1, SULT1A3, SULT1B1, SULT1E1 (PMID 39855580)
- CAT (PMID 11023648)

2,4-dichlorophenol binds to protein:
- CYP11A1, CYP1B1, SERPINE1 (PMID 32278787)
- ESR2 (PMID 12224631)

2,4-dichlorophenol results in increased methylation of gene:
- ARHGEF37, GNG11, IRF7 (PMID 34523531)

2,4-dichlorophenol results in increased expression of mRNA:
- DDIT3, HSPA5 (PMID 27853103)

2,4-dichlorophenol results in increased expression of protein:
- DDIT3, HSPA5 (PMID 27853103)

2,4-dichlorophenol results in decreased secretion of protein:
- CRH (PMID 30940137)

2,4-dichlorophenol results in increased phosphorylation of protein:
- EIF2S1 (PMID 27853103)

2,4-dichlorophenol results in increased activity of protein:
- RXRB (PMID 18207673)

2,4-dichlorophenol results in increased splicing of mRNA:
- XBP1 (PMID 27853103)

Interactions in context:
- 2,4-dichlorophenol inhibits the reaction [Androgens binds to AR protein] (PMID 16107550)
- 2,4-dichlorophenol promotes the reaction [Dihydrotestosterone results in increased localization of and results in increased activity of AR protein] (PMID 16107550)

Effects on cell and tissue processes:
- 2,4-dichlorophenol results in increased apoptotic process, in Liver, Cells, Cultured (PMID 27853103)
- [sodium arsenite affects benzene metabolic process] which results in decreased abundance of 2,4-dichlorophenol, in Hep G2 Cells (PMID 38734222)
- 2,4-dichlorophenol results in decreased cell population proliferation, in Liver, Cells, Cultured (PMID 27853103)
- 2,4-dichlorophenol results in decreased cellular respiration, in Spleen, Lymphocytes, Cell Line, Mitochondria (PMID 32910239)
- [2,4-dichlorophenol results in decreased corticotropin-releasing hormone secretion] which results in decreased secretion of CRH protein, in Serum (PMID 30940137)
- 2,4-dichlorophenol affects DNA methylation on cytosine within a CG sequence, in Placenta (PMID 34523531)
- 2,4-dichlorophenol results in increased membrane lipid catabolic process, in Leukocytes, Mononuclear, Cells, Cultured (PMID 26391574)
- 2,4-dichlorophenol results in increased positive regulation of apoptotic process, in Leukocytes, Mononuclear, Cells, Cultured (PMID 26391574)
- 2,4-dichlorophenol results in increased positive regulation of necrotic cell death, in Leukocytes, Mononuclear, Cells, Cultured (PMID 26391574)
- 2,4-dichlorophenol results in increased positive regulation of reactive oxygen species biosynthetic process, in Leukocytes, Mononuclear, Cells, Cultured (PMID 26391574)
- 2,4-dichlorophenol affects regulation of cell size, in Leukocytes, Mononuclear, Cells, Cultured (PMID 26391574)
- 2,4-dichlorophenol affects regulation of mitochondrial membrane potential, in Liver, Cells, Cultured (PMID 27853103)
